Organism: Arabidopsis thaliana
Source: Gene Ontology annotations (TAIR)

Repressed targets (2):
- RD21A (P43297), Granulin repeat cysteine protease family protein: target of peptidase inhibitor activity, direct assay, PMID 26160583
- RD21B (Q9FMH8), Granulin repeat cysteine protease family protein: target of peptidase inhibitor activity, direct assay, PMID 26160583

Protein: KTI2
Regulator gene: AT1G72290, Kunitz family trypsin and protease inhibitor protein
